Reaction: GDP + alpha-D-mannosyl-(1->3)-alpha-D-mannosyl-(1->3)-alpha-D-mannosyl-(1->3)-N-acetyl-alpha-D-glucosaminyl-di-trans,octa-cis-undecaprenyl diphosphate + H(+) = GDP-alpha-D-mannose + alpha-D-Man-(1->3)-alpha-D-Man-(1->3)-alpha-D-GlcNAc-PP-Und
Mass and charge balanced.
Compounds:
- GDP (MNXM1103285; chebi:58189), C10H12N5O11P2, charge -3, SMILES NC1=NC2=C(N=CN2[C@@H]2O[C@H](COP(=O)([O-])OP(=O)([O-])[O-])[C@@H](O)[C@H]2O)C(=O)N1
- alpha-D-mannosyl-(1->3)-alpha-D-mannosyl-(1->3)-alpha-D-mannosyl-(1->3)-N-acetyl-alpha-D-glucosaminyl-di-trans,octa-cis-undecaprenyl diphosphate (MNXM1372164; chebi:137169), C81H133NO27P2, charge -2, SMILES CC(=O)N[C@H]1[C@@H](OP(=O)([O-])OP(=O)([O-])OC/C=C(/C)CC/C=C(/C)CC/C=C(/C)CC/C=C(/C)CC/C=C(/C)CC/C=C(/C)CC/C=C(/C)CC/C=C(/C)CC/C=C(\C)CC/C=C(\C)CCC=C(C)C)O[C@H](CO)[C@@H](O)[C@@H]1O[C@H]1O[C@H](CO)[C@@H](O)[C@H](O[C@H]2O[C@H](CO)[C@@H](O)[C@H](O[C@H]3O[C@H](CO)[C@@H](O)[C@H](O)[C@@H]3O)[C@@H]2O)[C@@H]1O
- H(+) (MNXM1; mnx:PROTON), H, charge 1, SMILES [H+]
- GDP-alpha-D-mannose (MNXM1104188; chebi:57527), C16H23N5O16P2, charge -2, SMILES NC1=NC2=C(N=CN2[C@@H]2O[C@H](COP(=O)([O-])OP(=O)([O-])O[C@H]3O[C@H](CO)[C@@H](O)[C@H](O)[C@@H]3O)[C@@H](O)[C@H]2O)C(=O)N1
- alpha-D-Man-(1->3)-alpha-D-Man-(1->3)-alpha-D-GlcNAc-PP-Und (MNXM818497; metacycM:CPD-20068), C75H123NO22P2, charge -2, SMILES CC(=O)N[C@H]1[C@@H](OP(=O)([O-])OP(=O)([O-])OC/C=C(/C)CC/C=C(/C)CC/C=C(/C)CC/C=C(/C)CC/C=C(/C)CC/C=C(/C)CC/C=C(/C)CC/C=C(/C)CC/C=C(\C)CC/C=C(\C)CCC=C(C)C)O[C@H](CO)[C@@H](O)[C@@H]1O[C@H]1O[C@H](CO)[C@@H](O)[C@H](O[C@H]2O[C@H](CO)[C@@H](O)[C@H](O)[C@@H]2O)[C@@H]1O

The same reaction in each source database:
- MetaCyc: GDP-alpha-D-mannose + alpha-D-Man-(1->3)-alpha-D-Man-(1->3)-alpha-D-GlcNAc-PP-Und => alpha-D-Man-(1->3)-alpha-D-Man-(1->3)-alpha-D-Man-(1->3)-alpha-D-GlcNAc-PP-Und + GDP + H+
- ModelSEED: GDP-mannose + Man2-GlcNAc-PP-undecaprenol = GDP + Man3-GlcNAc-PP-undecaprenol

Names: mannosyl-N-acetyl-alpha-D-glucosaminyl-diphospho-ditrans,octacis-undecaprenol 3-alpha-mannosyltransferase
EC numbers: 2.4.1.349 (mannosyl-N-acetyl-alpha-D-glucosaminyl-diphospho-ditrans,octacis-undecaprenol 3-alpha-mannosyltransferase)
Source identifiers: MetaCyc RXN-18773, ModelSEED rxn46588
MetaNetX MNXR164073
